Candidate Homo sapiens genes, from OCR of the figure and alias matching: SIAH2, LATS1, LATS2

Caption: Hypoxia activates Siah2 and enhances the secretion of TGF-β. Zyxin functions as a scaffold protein that is upregulated in response to TGF-β stimuli, thus forming a ternary complex with Siah2 and Lats2, thereby facilitating Siah2-Lats2 binding and promoting Lats2 degradation and coordinately activation of Yap.
Paper: Zyxin-Siah2–Lats2 axis mediates cooperation between Hippo and TGF-β signalling pathways. Biao Ma, et al. Nat Commun. 2016;7:11123. PMC4821889, Figure 8
Pathway figure: Zyxin-Siah2–Lats2 axis mediates cooperation between Hippo and TGFB signalling pathways
